MNXR185360: reaction in the MetaNetX namespace

Reaction: CO2 (MNXM13) + (E)-6-(methylsulfanyl)hexanal oxime (MNXM3517) + 2 Flavin (MNXM729101) + 3 H2O (WATER) = 2 Reduced flavin (MNXM728242) + L-trihomomethionine (MNXM730749) + 2 O2 (MNXM735438)
Not balanced or not checked.
Compounds:
- CO2 (MNXM13; chebi:16526), CO2, charge 0, SMILES O=C=O
- (E)-6-(methylsulfanyl)hexanal oxime (MNXM3517; chebi:134681), C7H15NOS, charge 0, SMILES CSCCCCC/C=N/O
- Flavin (MNXM729101; seedM:cpd11630), C12H9N4O2*, charge 0, SMILES [*]N1C2=CC(C)=C(C)C=C2N=C2C(=O)NC(=O)N=C21
- H2O (WATER; mnx:WATER), H2O, charge 0, SMILES [H]O[H]
- Reduced flavin (MNXM728242; seedM:cpd21035), C12H11N4O2*, charge 0, SMILES [*]N1C2=CC(C)=C(C)C=C2NC2C(=O)NC(=O)N=C21
- L-trihomomethionine (MNXM730749; chebi:134633), C8H17NO2S, charge 0, SMILES CSCCCCC[C@H]([NH3+])C(=O)[O-]
- O2 (MNXM735438; chebi:15379), O2, charge 0, SMILES O=O

The same reaction in each source database:
- ModelSEED rxn43769: 2 O2 + Trihomomethionine + 2 Reduced flavin = 3 H2O + CO2 + 2 H+ + 2 Flavin + 6-Methylthiohexanaldoxime
